An enzyme

The enzyme described above: Transferred to 1.13.99.1
EC 1.13.1.11
Class: Oxidoreductases > Acting on single donors with incorporation of molecular oxygen (oxygenases)

## Comment
Transferred entry: Now EC 1.13.99.1, inositol oxygenase

## History
EC 1.13.1.11 created 1961 as EC 1.99.2.6, transferred 1965 to EC 1.13.1.11, deleted 1972
